Curated chemical-gene interactions, Comparative Toxicogenomics Database
Organism: Sus scrofa

Interactions in context:
- Disulfiram inhibits the reaction [TNF protein results in increased abundance of the compound] (PMID 10975995)
- TNF protein results in increased abundance of the compound (PMID 10975995)

Effects on cell and tissue processes:
- [fumonisin B1 results in increased detection of oxidative stress] which results in increased abundance of the compound, in Intestines, Epithelial Cells, Cell Line (PMID 37955343)
- Resveratrol inhibits the reaction [[fumonisin B1 results in increased detection of oxidative stress] which results in increased abundance of the compound], in Intestines, Epithelial Cells, Cell Line (PMID 37955343)
- [Tacrolimus results in increased positive regulation of reactive oxygen species biosynthetic process] which results in increased abundance of the compound, in LLC-PK1 Cells (PMID 14675044)
- 2-(1,3-benzodioxol-5-yl)-N-(5-methyl-4-(1-(2-methylbenzoyl)-2,3-dihydroindol-5-yl)-1,3-thiazol-2-yl)acetamide inhibits the reaction [evodiamine inhibits the reaction [[T-2 Toxin results in increased reactive oxygen species metabolic process] which results in increased abundance of the compound]], in Jejunum, Cell Line, Intracellular Space (PMID 39305878)
- 3-(2,4-dichloro-5-methoxyphenyl)-2-sulfanyl-4(3H)-quinazolinone inhibits the reaction [[Diquat results in increased reactive oxygen species metabolic process] which results in increased abundance of the compound], in Intestines, Cell Line, Mitochondria (PMID 38567716)
- 3-methyladenine affects the reaction [MYD88 protein affects the reaction [[Paraquat affects reactive oxygen species metabolic process] which results in increased abundance of the compound]], in Intestine, Small, Enterocytes, Cell Line (PMID 34811946)
- 6-chloro-2,3,4,9-tetrahydro-1H-carbazole-1-carboxamide inhibits the reaction [Resveratrol inhibits the reaction [[Lipopolysaccharides affects reactive oxygen species metabolic process] which results in increased abundance of the compound]], in Oocytes (PMID 36549457)
- Acetylcysteine inhibits the reaction [[bifenthrin affects reactive oxygen species metabolic process] which results in increased abundance of the compound], in Trophoblasts, Cell Line, Transformed, Intracellular Space (PMID 33901951)
- Acetylcysteine inhibits the reaction [[bifenthrin affects reactive oxygen species metabolic process] which results in increased abundance of the compound], in Endometrium, Epithelial Cells, Cell Line, Transformed, Intracellular Space (PMID 33901951)
- [Benzo(a)pyrene affects reactive oxygen species metabolic process] which results in increased abundance of the compound, in Intestines, Epithelial Cells, Cell Line (PMID 36754226)
- [bifenthrin affects reactive oxygen species metabolic process] which results in increased abundance of the compound, in Trophoblasts, Cell Line, Transformed, Intracellular Space (PMID 33901951)
- [bifenthrin affects reactive oxygen species metabolic process] which results in increased abundance of the compound, in Endometrium, Epithelial Cells, Cell Line, Transformed, Intracellular Space (PMID 33901951)
- [bisphenol A results in increased reactive oxygen species metabolic process] which results in increased abundance of the compound, in Oocytes, Intracellular Space (PMID 38845341)
- [Cadmium affects reactive oxygen species metabolic process] which results in increased abundance of the compound, in Oocytes (PMID 37207789)
- Carbonyl Cyanide m-Chlorophenyl Hydrazone promotes the reaction [[Diquat results in increased reactive oxygen species metabolic process] which results in increased abundance of the compound], in Intestines, Cell Line, Mitochondria (PMID 38567716)
- [Chlorpyrifos affects reactive oxygen species metabolic process] which results in increased abundance of the compound, in Oocytes (PMID 34399389)
- [Cyclophosphamide affects reactive oxygen species metabolic process] which results in increased abundance of the compound, in Oocytes (PMID 37980972)
- [deoxynivalenol affects reactive oxygen species metabolic process] which results in increased abundance of the compound, in Spleen, Lymphocytes, Cells, Cultured, Intracellular Space (PMID 32302720)
- [deoxynivalenol affects reactive oxygen species metabolic process] which results in increased abundance of the compound, in Jejunum, Epithelial Cells, Cell Line, Intracellular Space (PMID 37120089)
- [Diquat results in increased reactive oxygen species metabolic process] which results in increased abundance of the compound, in Intestines, Cell Line, Mitochondria (PMID 38567716)
- [Diquat results in increased reactive oxygen species metabolic process] which results in increased abundance of the compound, in Jejunum, Mitochondria (PMID 38567716)
- evodiamine inhibits the reaction [[T-2 Toxin results in increased reactive oxygen species metabolic process] which results in increased abundance of the compound], in Jejunum, Cell Line, Intracellular Space (PMID 39305878)
- [Lipopolysaccharides affects reactive oxygen species metabolic process] which results in increased abundance of the compound, in Oocytes (PMID 36549457)
- [Lipopolysaccharides affects reactive oxygen species metabolic process] which results in increased abundance of the compound, in Jejunum, Enterocytes, Cell Line (PMID 37271275)
- Melatonin inhibits the reaction [[deoxynivalenol affects reactive oxygen species metabolic process] which results in increased abundance of the compound], in Jejunum, Epithelial Cells, Cell Line, Intracellular Space (PMID 37120089)
- mogroside V inhibits the reaction [[Particulate Matter affects reactive oxygen species metabolic process] which results in increased abundance of the compound], in Macrophages, Alveolar, Cell Line, Intracellular Space (PMID 35134483)
- MYD88 protein affects the reaction [[Paraquat affects reactive oxygen species metabolic process] which results in increased abundance of the compound], in Intestine, Small, Enterocytes, Cell Line (PMID 34811946)
- [Paraquat affects reactive oxygen species metabolic process] which results in increased abundance of the compound, in Intestine, Small, Enterocytes, Cell Line (PMID 34811946)
- [Particulate Matter affects reactive oxygen species metabolic process] which results in increased abundance of the compound, in Macrophages, Alveolar, Cell Line, Intracellular Space (PMID 35134483)
- Resveratrol inhibits the reaction [[Lipopolysaccharides affects reactive oxygen species metabolic process] which results in increased abundance of the compound], in Oocytes (PMID 36549457)
- [T-2 Toxin results in increased reactive oxygen species metabolic process] which results in increased abundance of the compound, in Jejunum, Cell Line, Intracellular Space (PMID 39305878)
- ursodoxicoltaurine inhibits the reaction [[bisphenol A results in increased reactive oxygen species metabolic process] which results in increased abundance of the compound], in Oocytes, Intracellular Space (PMID 38845341)
- ursodoxicoltaurine inhibits the reaction [[Cadmium affects reactive oxygen species metabolic process] which results in increased abundance of the compound], in Oocytes (PMID 37207789)

Compound: Reactive Oxygen Species (MeSH D017382)
